Members of one enzyme class:

- Transferred entry: 7.6.2.1 (P-type phospholipid transporter)
- Transferred entry: 7.2.2.14 (P-type Mg(2+) transporter)
- Transferred entry: 7.2.2.21 (Cd(2+)-exporting ATPase)
- Transferred entry: 7.2.2.9 (P-type Cu(2+) transporter)
- Transferred entry: 7.2.2.12 (P-type Zn(2+) transporter)
- Transferred entry: 7.1.2.1 (P-type H(+)-exporting transporter)
- Transferred entry: 7.2.2.3 (P-type Na(+) transporter)
- Transferred entry: 7.2.2.10 (P-type Ca(2+) transporter)
- Transferred entry: 7.2.2.13 (Na(+)/K(+)-exchanging ATPase)
- Transferred entry: 7.2.2.19 (H(+)/K(+)-exchanging ATPase)
- Deleted entry
- Transferred entry: 7.2.2.6 (P-type K(+) transporter)
- Transferred entry: 3.6.3.1 (Transferred entry: 7.6.2.1)
- Transferred entry: 7.1.2.2 (H(+)-transporting two-sector ATPase)
- Transferred entry: 7.2.2.1 (Na(+)-transporting two-sector ATPase)
- Transferred entry: 7.3.2.7 (arsenite-transporting ATPase)
- Transferred entry: 7.5.2.8 (ABC-type D-allose transporter)
- Transferred entry: 7.5.2.2 (ABC-type oligosaccharide transporter)
- Transferred entry: 7.5.2.1 (ABC-type maltose transporter)
- Transferred entry: 7.6.2.10 (ABC-type glycerol 3-phosphate transporter)
- Transferred entry: 7.4.2.1 (ABC-type polar-amino-acid transporter)
- Transferred entry: 7.4.2.2 (ABC-type nonpolar-amino-acid transporter)
- Transferred entry: 7.4.2.6 (ABC-type oligopeptide transporter)
- Transferred entry: 7.2.2.11 (ABC-type Ni(2+) transporter)
- Transferred entry: 7.3.2.3 (ABC-type sulfate transporter)
- Transferred entry: 7.3.2.4 (ABC-type nitrate transporter)
- Transferred entry: 7.3.2.1 (ABC-type phosphate transporter)
- Transferred entry: 7.3.2.2 (ABC-type phosphonate transporter)
- Transferred entry: 7.3.2.5 (ABC-type molybdate transporter)
- Transferred entry: 7.2.2.7 (ABC-type Fe(3+) transporter)
- Transferred entry: 7.6.2.11 (ABC-type polyamine transporter)
- Transferred entry: 7.6.2.9 (ABC-type quaternary amine transporter)
- Transferred entry: 7.6.2.8 (ABC-type vitamin B12 transporter)
- Transferred entry: 7.2.2.16 (ABC-type ferric hydroxamate transporter)
- Transferred entry: 7.2.2.5 (ABC-type Mn(2+) transporter)
- Transferred entry: 7.6.2.7 (ABC-type taurine transporter)
- Transferred entry: 7.6.2.6 (ABC-type guanine transporter)
- Transferred entry: 7.6.2.12 (ABC-type capsular-polysaccharide transporter)
- Transferred entry: 7.5.2.5 (ABC-type lipopolysaccharide transporter)
- Transferred entry: 7.5.2.4 (ABC-type teichoic-acid transporter)
- Transferred entry: 7.6.2.5 (ABC-type heme transporter)
- Transferred entry: 7.5.2.3 (ABC-type beta-glucan transporter)
- Transferred entry: 7.4.2.5 (bacterial ABC-type protein transporter)
- Transferred entry: 7.6.2.2 (ABC-type xenobiotic transporter)
- Transferred entry: 3.6.3.44 (Transferred entry: 7.6.2.2)
- Transferred entry: 7.2.2.2 (ABC-type Cd(2+) transporter)
- Transferred entry: 7.6.2.4 (ABC-type fatty-acyl-CoA transporter)
- Transferred entry: 7.4.2.7 (ABC-type alpha-factor-pheromone transporter)
- Transferred entry: 5.6.1.6 (channel-conductance-controlling ATPase)
- Transferred entry: 7.4.2.8 (protein-secreting ATPase)
- Transferred entry: 7.4.2.3 (mitochondrial protein-transporting ATPase)
- Transferred entry: 7.4.2.4 (chloroplast protein-transporting ATPase)
- Transferred entry: 7.2.2.15 (P-type Ag(+) transporter)
- Transferred entry: 7.2.2.8 (P-type Cu(+) transporter)
- Transferred entry: 7.3.2.6 (ABC-type tungstate transporter)
- Transferred entry: 7.2.2.8 (P-type Cu(+) transporter)

These make up enzyme class EC 3.6.3.-: Hydrolases > Acting on acid anhydrides > Acting on acid anhydrides; catalyzing transmembrane movement of substances.
